N6-methyladenosine (m6A) modifications in gynecologic cancers: mechanisms and therapeutic targeting
Roles of N6-methyladenosine (m6A) modifications in gynecologic cancers: mechanisms and therapeutic targeting. Jiahua Chen, et al. Exp Hematol Oncol. 2022;11:98. PMC9652818, F3

In EC, m6A regulatory proteins contribute to tumorigenesis and metastasis by interacting with various RNAs. METTL14 mutation or reduced expression of METTL3 increases the proliferation and tumorigenicity of EC by activating the AKT pathway. WTAP downregulates CAV‐1 expression to activate the NF‐κB signaling pathway in EC, promoting EC progression. HIF-1α and HIF-2α activate the expression of ALKBH5 under hypoxic conditions, facilitating the SOX2 expression by demethylating the SOX2 mRNA, leading to the tumorigenesis of EC. ALKBH5 demethylates the target transcript IGF1R and enhances its mRNA stability to promote tumorigenesis and metastasis of EC. FTO promotes HOXB13 protein expression, activates the WNT signaling pathway, and promotes EC invasion and metastasis. PADI2 activates the IGF2BP1 expression and helps in maintaining the mRNA stability and expression of SOX2, thereby supporting the malignancy state of EC. IGF2BP1 recruits PABPC1 to promote PEG10 protein expression, contributing to the tumorigenesis of EC. YTHDF2 inhibits the expression of IRS1 and inhibits IRS1/AKT signaling pathway, consequently inhibiting the tumorigenicity of EC. YTHDF2-mediated LncRNA FENDRR degradation promotes cellular proliferation by elevating the SOX4 expression in EC

Possible Homo sapiens genes, matched automatically to the figure's text: CAV1, METTL3, WTAP, METTL14, FTO, HOXB13, ALKBH5, SOX2, IGF1R, YTHDF1, YTHDF2, IGF2BP1, PADI2, PHLPP2, PRR5, MTOR, PRR5L, IRS1, FENDRR, PEG10, SOX4
Possible Mus musculus genes, matched automatically to the figure's text: Mettl3, Wtap, Mettl14, Fto, Hoxb13, Alkbh5, Sox2, Igf1r, Ythdf1, Ythdf2, Igf2bp1, Padi2, Phlpp2, Prr5, Mtor, Prr5l, Irs1, Fendrr, Peg10, Sox4
